Organism: Homo sapiens
Source: HGNC, mainclass

Members (5):
- ASIC1, ASIC2, ASIC3, ASIC4, ASIC5

Category: Acid sensing ion channel subunits